Pathway figure: Alterations of the PI3K/Akt-Cyclin D1 pathway in cell cycle progression from G1 to S phase in 2-cell embryos
Paper: Annatto (Bixa orellana) δ-TCT Supplementation Protection against Embryonic Malformations through Alterations in PI3K/Akt-Cyclin D1 Pathway. Siti Syairah Mohd Mutalip, et al. Biomolecules. 2019 Jan;9(1):19. PMC6358786, Figure 4
Automatic matches of the figure's words to Homo sapiens gene names (unchecked): ATM, PTEN, CDKN1B, PDK1, CEND1, CCND1, CCNE1, SDK2, GSK3B, CDK6, CDK4

Caption: Alterations of the PI3K/Akt-Cyclin D1 pathway in cell cycle progression from G1 to S phase in 2-cell embryos. Concurrent treatment with nicotine and mixed/pure δ-TCT (Grp.3 & Grp.4) resulted in the upregulation of pik3cb and PTEN. These increments attenuate the conversion of PIP2 to PIP3 substance by PTEN. A low abundance of PIP3 will reduce the rate of PDK1 activation. Although supplemented with δ-TCT, the detection of DNA damage following nicotine treatment increased the expression of the checkpoint gene, atm. High level of atm will phosphorylate (activate) its target gene, trp53. Activated p53 binds and activates CDKIs (p21 and p27). Both CDKIs bind and suppress the overexpression of cyclin E1/CDK2 complex, which will cause disruption in the G1/S transition. This will eventually mitigate the entire embryonic cell proliferation. Abbreviations: Akt1-V-Akt Murine Thymoma Viral Oncogene-Like Protein 1; Atm-Ataxia Telangiectasia Mutated; Ccnd1-Cyc-lin D1; Ccne1-Cyclin E1; Cdk2-Cyclin Dependent Kinase 2; Cdk4-Cyclin Dependent Kinase zt; Cdk6-Cyclin Dependent Ki-nase 6; Cdkn1a-Cyclin Dependent Kinase Inhibitor 1A; Cdkn1b-Cyclin Dependent Kinase Inhibitor 1B; GSK3β-Glycogen Synthase Kinase 3 Beta; Pdpk1–3-Phosphoinositide Dependent Protein Kinase 1; Pik3ca-Phosphatidylinositol–4,5-Bisphos-phate 3-Kinase Catalytic Subunit Alpha; Pik3cb-Phosphati-dylinositol–4,5-Bisphosphate 3-Kinase Catalytic Subunit Beta; PTEN-Phosphatase And Tensin Homolog Deleted On Chromosome 10; Trp53-Transformation Related Protein 53.
